Possible Homo sapiens genes, matched automatically to the figure's text: DNMT3B, MBD4, DNMT1, TDG, TET1, FADD, DNMT3A, ATR, ATM

Caption: Maintainance of DNA Methylation. (A-B)The preferential substrate for the maintenance cytosine methyltransferase, DNMT1, is hemi-methylated CpG sites resulting from newly synthesized DNA in somatic cells. DNMT1 is present at the replication fork, and functions with the help of partner proteins including UHRF and PCNA. (C) Post-replication, DNMT1 and a methyl-CpG binding protein MBD4 can be localized together at DNA damage sites and may be part of cellular pathway response that activates apoptosis. MBD4 interacts directly with both DNMT1 and MLH1 leading to recruitment of all three at DNA damage sites. (D) MBD4 has also been shown to recruit Fas-associated death domain protein (FADD), which bridges death receptors with initiator caspases. FADD may also be an apoptotic effector via MBD4. (E) Several active DNA demethylation models have been proposed. MBD4 was reported to execute active DNA demethylation at the CYP27B1 promoter in response to PTH (Parathyroid Hormone) signaling. Similarly TDG (Thymine DNA glycosylase) can also interact with Dnmt3A and Dnmt3B and function as 5meC glycosylase activity against hemi-methylated DNA with the same weak excision activity as MBD4. In zebrafish embryos Aid, Mbd4 and the DNA repair protein Gadd45a may cooperate to induce demethylation. Thymine glycosylases such as TDG and MBD4 may function on deamination of 5-methyl-cytosine by repairing the resulting mismatch. (F) TET1 is capable of acting on both fully methylated and hemi-methylated DNA, producing 5-hydroxymethylcytosine (5hmC) in DNA, which may also act in signaling pathways associated with turnover and maintenance of the epigenome.
Paper: Apoptosis and DNA Methylation. Huan X. Meng, et al. Cancers (Basel). 2011 Jun;3(2):1798-1820. PMC3757391, F1
Pathway figure: Maintainance of DNA Methylation
